Regulation of TCF7 and HSP90AA1 by hsa-miR-185-5p in a prostate cancer pathway
MicroRNA Expression Profiling Altered by Variant Dosage of Radiation Exposure. Kuei-Fang Lee, et al. Biomed Res Int. 2014;2014:456323. PMC4182081, Figure 3

Text mining of the figure suggests these Homo sapiens genes: AR, PTEN, MDM2, BCL2
